POTEE: innate immunity interactions
Curated in InnateDB. Organism: Homo sapiens.

- BMI1 physically associates with POTEE (physical association). coimmunoprecipitation, epithelial cell, prostate gland, PMID 24457600